Pathway figure: Extracellular signals activate the intracellular signaling pathway mTOR
Paper: Intrinsic and extrinsic regulators of oligodendrocyte progenitor proliferation and differentiation. Katrina L. Adams, et al. Semin Cell Dev Biol. ;116:16-24. PMC9302595, F2
Automatic matches of the figure's words to Homo sapiens gene names (unchecked): PTN, AFAP1L2, TSC2, FGFR2, TSC1, PTPA, LGI1, ID2

Caption: (A) Model of extracellular signals that function as cues for OPC differentiation through the activation of Akt in the Akt/mTOR pathway. Neuregulin is a canonical extracellular factor that triggers the activation of Akt/mTOR in oligodendrocytes to drive differentiation, and several other pro-differentiation extracellular factors have recently been found to also activate Akt. Akt is activated through phosphorylation at threonine 308 by the upstream PI3K pathway, and is further phosphorylated at serine 473 by mTORC2. Activated Akt regulates mTORC1 by inhibiting the TSC1/TSC2 complex which inhibits mTORC1 activation by a guanine nucleotide exchange factor. (B) While activation of Akt can be achieved by extracellular signaling, intracellular regulation functions to internally control Akt/mTOR activity. Cholesterol, an important component of the oligodendrocyte membrane, and mTOR are dependent on each other and mTOR may signal through cholesterol-rich signaling domains for differentiation. Akt and Erk1/2 signaling converge on mTORC1 to drive myelination. Activation and regulation of mTOR activity ultimately impacts downstream targets that function in the cellular activities necessary for differentiation, such as downregulation of BMP signaling and actin polymerization. Bars indicate inhibitory activity; arrows indicate activation or positive interaction. Gray arrows indicate possible protein interactions that remain uncharacterized in oligodendrocytes.
